A biochemical reaction

Equation:
Ansamitocinoside P-3 + Carbamoyl phosphate <=> 4''-O-Carbamoyl ansamitocinoside P-3 + Orthophosphate

Compounds:
Orthophosphate (C00009, H3PO4)
Carbamoyl phosphate (C00169, CH4NO5P)
Ansamitocinoside P-3 (C20139, C37H51ClN2O14)
4''-O-Carbamoyl ansamitocinoside P-3 (C20140, C38H52ClN3O15)

Substrate-product pairs:
Ansamitocinoside P-3 / 4''-O-Carbamoyl ansamitocinoside P-3 (RC00055)

Pathways:
Biosynthesis of ansamycins (map01051)
Biosynthesis of secondary metabolites (map01110)

The reaction described above: carbamoyl-phosphate:ansamitocinoside-P-3 carbamoyltransferase
KEGG reaction R09858

Enzymes:
(EC 2.1.3.-)

Orthologs:
7-O-carbamoyltransferase (asm21, K16035)
